Apigenin
Chrysemys picta, Comparative Toxicogenomics Database, MeSH D047310

Interactions in context:
- Apigenin inhibits the reaction [[6-fluorotestosterone co-treated with Norgestrel] binds to and results in increased activity of AR protein] (PMID 33049310)
- Apigenin binds to and results in increased activity of ESR1 protein (PMID 33049310)
- Apigenin binds to and results in increased activity of THRA protein (PMID 33049310)
